# cerberus 1
KEGG ortholog K01645
Symbol: CER1

Pathways
- Wnt signaling pathway (map04310)

Genes in model organisms
- Homo sapiens (human): CER1
- Mus musculus (house mouse): Cer1
- Rattus norvegicus (rat): Cer1
- Danio rerio (zebrafish): dand5

References
- Belo JA et al. Cerberus-like is a secreted factor with neutralizing activity expressed in the anterior primitive endoderm of the mouse gastrula. Mech Dev 68:45-57 (1997) PMID:9431803
